Relations of Homo sapiens BCL2 in PhosphoSitePlus, through Pathway Commons

BCL2 has its phosphorylation controlled by CDK1 [PMID 9312139, 9735392, 10567572, 10669763, 10766756, 11077443 and 19 more]; MAPK1 [PMID 9312139, 9735392, 10567572, 10669763, 10677502, 10766756 and 19 more]; MAPK14 [PMID 9312139, 9735392, 10567572, 10669763, 10766756, 11077443 and 18 more]; MAPK3 [PMID 9312139, 9735392, 10567572, 10669763, 10677502, 10766756 and 19 more]; MAPK8 [PMID 9312139, 9563469, 9735392, 9738012, 10567572, 10669763 and 40 more]; PRKCA [PMID 9312139, 9563469, 9735392, 9738012, 10567572, 11077443 and 31 more]; PRKCD [PMID 9312139, 9563469, 9735392, 9738012, 10567572, 11077443 and 31 more].
BCL2 has its state changed by MAPK14 [PMID 9312139, 9735392, 10567572, 10669763, 10766756, 11077443 and 19 more]; MAPK8 [PMID 9312139, 9563469, 9735392, 9738012, 10567572, 10669763 and 42 more].